APOO, apolipoprotein O (Macaca mulatta)

Lipid-related gene in the LIPID MAPS Proteome Database (LMP013818). Gene ID 698137. UniProt F7GPW8.

Alternate names: apolipoprotein O;
Map Location: chromosome:X
GO component: mitochondrion (IEA)
Domains: Apolipoprotein O